# Ononin <=> Formononetin
KEGG reaction R07733

Equation:
Ononin <=> Formononetin

Compounds:
Formononetin (C00858, C16H12O4)
Ononin (C10509, C22H22O9)

Substrate-product pairs:
Formononetin / Ononin (RC00171)

Pathways:
Isoflavonoid biosynthesis (map00943)

Comment:
isoflavone glucoside glucosidase
